Text mining of the figure suggests these Homo sapiens genes: ALDH1A1

Caption: Simplified artemisinic biosynthetic pathway. ADS, amorphadiene synthase; ALDH1, aldehyde dehydrogenase; CYP71AV1, cytochrome P450 monooxygenase; DBR2, double-bond reductase 2; RED1, dihydroartemisinic aldehyde reductase.
Paper: Variations in key artemisinic and other metabolites throughout plant development in Artemisia annua L. for potential therapeutic use. Melissa J. Towler, et al. Ind Crops Prod. ;67:185-191. PMC4341905, F1
Pathway figure: Simplified artemisinic biosynthetic pathway
